Pathway figure: Arabidopsis VTC2 Encodes a GDP-l-Galactose Phosphorylase, the Last Unknown Enzyme in the Smirnoff-Wheeler Pathway to Ascorbic Acid in Plants
Paper: Arabidopsis VTC2 Encodes a GDP-l-Galactose Phosphorylase, the Last Unknown Enzyme in the Smirnoff-Wheeler Pathway to Ascorbic Acid in Plants. Carole L. Linster, et al. J Biol Chem. ;282(26):18879-18885. PMC2556065, F4

Caption: The forward, on-pathway reactions are depicted, with sugars in the d-configuration unless otherwise designated. The pathway begins with six steps used to produce GDP-Man and GDP-l-Gal for protein glycosylation and/or cell wall biosynthesis. In the seventh and committing step for l-ascorbic acid synthesis, the GDP-l-Gal product of GME is recognized by VTC2, the GDP-l-Gal phosphorylase, to produce l-Gal-1-P. In the eighth step, l-Gal is generated by VTC4, the l-Gal-1-P phosphatase. l-Gal is then oxidized to l-galactono-1,4-lactone and l-ascorbic acid by the NAD+-dependent and ferric cytochrome c-dependent enzymes, l-galactose dehydrogenase and l-galactono-1,4-lactone dehydrogenase.
